Possible Homo sapiens genes, matched automatically to the figure's text: VHL, HIF1A, CAD, GLS, CD36, CAMKK2, MTOR

Caption: Metabolic adaptations to acute metabolic stresses in the tumor microenvironment changes central carbon metabolism flow and exposes vulnerabilities. A) Under normoxic conditions proline residues on HIF1ɑ are hydroxylated by PHDs, thus creating recognition sites for VHL, which ubiquitinates HIF1ɑ marking it for proteasomal degradation. Lack of oxygen prevents hydroxylation and degradation. HIF1ɑ stabilization leads to activation of a transcriptional program that increased glycolytic flux and shunts pyruvate towards glucose. Glutamine is funneled into the Krebs cycle and frequently used for fatty acid synthesis through reductive flux. Due to the higher turnover of glutamine, targeting GLS1 or CAD are trialed as therapeutic approaches. The former precludes a source of nutrients, the latter leads to an accumulation of ammonia. B) A high ATP/AMP ratio leads to binding of ATP to AMPK thus rendering it inactive. Growth stimuli and oncogenes can engage growth programs unabatedly. A drop of this ratio, leads to AMP binding to AMPK, which allows LKB1 to phosphorylate and activate it. AMPK can quench biosynthetic pathways and engage energy production, by boosting nutrient utilization in the Krebs cycle, including glucose, glutamine, and fatty acids, as well as nutrient uptake via transporters. LKB1 is frequently mutated in lung and cervical cancers, leading to failed engagement of LKB1. Persistent stress can, however, re-engage AMPK via a Calcium dependent AMP independent pathway carried out by CaMKK2. Thus, tumors frequently retain parts of this stress response pathway. Drugs including metformin and non-steroidal anti-inflammatory drugs (NSAID) have been shown to re-engage AMPK as well and are in clinical trial as therapies. C) The mTOR complex needs signals both from afferent proliferative pathways as well as nutrient sensors to be fully active. Once fully active, it engages a biosynthetic Warburg like metabolism with enhanced Glycolysis, pyruvate shunting into lactate, and increased glutaminolysis. mTor strongly inhibits autophagy, and inhibition of mTor induces autophagy leading to cell survival. Dual inhibition of mTor and autophagy is a promising drug combination. Note that some upstream activators can have mTor independent effects on metabolism that are not depicted. mTor is rarely mutated itself, allowing tumors to sense and react to nutrient depletion in tumors. When mTor is inhibited due to lack of nutrients, metabolism becomes more oxidative and autophagy is engaged, until amino acid levels have been replenished.
Paper: Adapt and conquer: Metabolic flexibility in cancer growth, invasion and evasion. Peter Kreuzaler, et al. Mol Metab. 2020 Mar;33:83-101. PMC7056924, F1
Pathway figure: Metabolic adaptations to acute metabolic stresses in the tumor microenvironment changes central carbon metabolism flow and exposes vulnerabilities
